Organism: Mycoplasmoides genitalium (strain ATCC 33530 / DSM 19775 / NCTC 10195 / G37) (Mycoplasma genitalium)

Member: Acyl carrier protein homolog, gene MG287, UniProt P47529
  Function: Carrier of the growing fatty acid chain in fatty acid biosynthesis.

Pathway: fatty acid biosynthesis (lipid metabolism) in Mycoplasmoides genitalium (strain ATCC 33530 / DSM 19775 / NCTC 10195 / G37) (Mycoplasma genitalium).
